Possible Homo sapiens genes, matched automatically to the figure's text: MAL, MRTFA, TIRAP, GSTZ1, DLD, ITGB2, STIL

Caption: KEGG pathway analysis of (A) osa04016 (MAPK signaling pathway), (B) osa04075 (plant hormone signal transduction), and (C) osa00906 (carotenoid biosynthesis)
Paper: Identification and Regulation of Hypoxia-Tolerant and Germination-Related Genes in Rice. Hongyan Yuan, et al. Int J Mol Sci. 2024 Feb;25(4). PMC10889564, F1
Pathway figure: Identification and Regulation of Hypoxia-Tolerant and Germination-Related Genes in Rice
